Glioma: molecular signature and crossroads with tumor microenvironment
Glioma: molecular signature and crossroads with tumor microenvironment. Lennart Barthel, et al. Cancer Metastasis Rev. 2022;41(1):53-75. PMC8924130, F3

Hypoxic glioblastoma tumor microenvironment and molecular interactions. A hypoxic tumor microenvironment TME influences molecular biological processes in the glioma cell on several levels. Methylation of the MGMT, VEGF, and p53-protein are activated, which reduces the effect of alkylating agents and promotes angiogenesis. p53 is also the central regulator of p21 and CDK4/D1, which reduce microglia recruitment. A malfunction of p53 leads to increased glycoprotein concentration in the TME, which supports cell migration and immune evasion, and immunosuppression (details in the text). Abbreviations: BRAF, proto-oncogene B-Raf; CD133, CD133–prominin 1, PROM1, is a transmembrane protein; CDK4/6, cyclin-dependent kinase 4 and 6; D1, cyclin D1 protein; EGFR, epidermal growth factor receptor (vIII, variant III); HIF-1α, hypoxia-inducible factor 1-alpha; HIF-2α, hypoxia-inducible factor 2-alpha; MGMT, O6-methylguanine–DNA methyltransferase; INFy, interferon gamma; mTOR, mechanistic target of rapamycin; P21, cyclin-dependent kinase inhibitor 1 or CDK-interacting protein 1; P53, tumor protein P53 or tumor suppressor p53; RB1, RB transcriptional corepressor 1; SASP, senescence-associated secretory phenotype; TME, tumor microenvironment; TNF-(α), tumor necrosis factor (alpha); VEGF, vascular endothelial growth factor; WNT, Wnt signaling pathway; xc−, antiporter system xc−

Candidate Homo sapiens genes, from OCR of the figure and alias matching: TNF, EGFR, MTOR, HIF1A, MGMT, CD4
